Other reactions (part 13 of 36)

ModelSEED model template for human. Each reaction is followed by the functional roles that bring it into a model.

2-Acyl-sn-glycero-3-phosphoglycerol tetradecanoyl + Phosphatidylglycerol ditetradecanoyl <=> Glycerophosphoglycerol + acyl phosphatidylglycerol tetradecanoyl (rxn08832; gapfilling)
2-Acyl-sn-glycero-3-phosphoglycerol tetradec-7-enoyl + Phosphatidylglycerol ditetradec-7-enoyl <=> Glycerophosphoglycerol + acyl phosphatidylglycerol tetradec-7-enoyl (rxn08833; gapfilling)
2-Acyl-sn-glycero-3-phosphoglycerol hexadecanoyl + Phosphatidylglycerol dihexadecanoyl <=> Glycerophosphoglycerol + acyl phosphatidylglycerol hexadecanoyl (rxn08834; gapfilling)
2-Acyl-sn-glycero-3-phosphoglycerol hexadec-9-enoyl + Phosphatidylglycerol dihexadec-9-enoyl <=> Glycerophosphoglycerol + acyl phosphatidylglycerol hexadec-9-enoyl (rxn08835; gapfilling)
2-Acyl-sn-glycero-3-phosphoglycerol octadecanoyl + Phosphatidylglycerol dioctadecanoyl <=> Glycerophosphoglycerol + acyl phosphatidylglycerol octadecanoyl (rxn08836; gapfilling)
2-Acyl-sn-glycero-3-phosphoglycerol octadec-11-enoyl + Phosphatidylglycerol dioctadec-11-enoyl <=> Glycerophosphoglycerol + acyl phosphatidylglycerol octadec-11-enoyl (rxn08837; gapfilling)
ATP + L-Lysine + tRNA(Lys) <=> PPi + AMP + L-Lysine-tRNA (Lys) (rxn08857; gapfilling)
Malonyl-acyl-carrierprotein- <=> CO2 + Acetyl-ACP (rxn08861; conditional)
H2O2 + L-Methionine <=> H2O + L-Methionine Sulfoxide (rxn08912; gapfilling)
H2O2 + L-Methionine <=> H2O + L-methionine-R-sulfoxide (rxn08913; gapfilling)
trdrd + L-Methionine Sulfoxide <=> H2O + L-Methionine + trdox (rxn08918; gapfilling)
trdrd + L-methionine-R-sulfoxide <=> H2O + L-Methionine + trdox (rxn08919; gapfilling)
H2O + D-mannose-6-phosphate <=> Phosphate + D-Mannose (rxn08948; gapfilling)
H2O + dITP <=> Phosphate + H+ + dIDP (rxn09011; gapfilling)
H2O + dATP <=> PPi + H+ + dAMP (rxn09013; gapfilling)
H2O + TTP <=> PPi + H+ + dTMP (rxn09014; gapfilling)
H2O + GTP <=> Guanosine + Triphosphate (rxn09016; gapfilling)
Acetyl-CoA + rhamanosyl-N-acetylglucosamyl-undecaprenyl diphosphate <=> CoA + O-acetyl-rhamanosyl-N-acetylglucosamyl-undecaprenyl diphosphate (rxn09025; gapfilling)
UDP-D-galacto-1,4-furanose + glucosyl-O-acetyl-rhamanosyl-N-acetylglucosamyl-undecaprenyl diphosphate <=> UDP + H+ + galactofuranosyl-glucosyl-O-acetyl-rhamanosyl-N-acetylglucosamyl-undecaprenyl diphosphate (rxn09027; gapfilling)
UDP-glucose + O-acetyl-rhamanosyl-N-acetylglucosamyl-undecaprenyl diphosphate <=> UDP + H+ + glucosyl-O-acetyl-rhamanosyl-N-acetylglucosamyl-undecaprenyl diphosphate (rxn09028; gapfilling)
UDP-glucose + galactofuranosyl-glucosyl-O-acetyl-rhamanosyl-N-acetylglucosamyl-undecaprenyl diphosphate <=> UDP + H+ + O16 antigen undecaprenyl diphosphate (rxn09029; gapfilling)
Octadecenoyl-CoA <=> H+ + (2E)-Octadecenoyl-CoA (rxn09038; gapfilling)
S-Adenosyl-L-methionine + 2-Octaprenyl-6-methoxy-1,4-benzoquinol <=> S-Adenosyl-homocysteine + H+ + 2-Octaprenyl3-methyl-6-methoxy- 1,4-benzoquinol (rxn09039; gapfilling)
0.5 O2 + 2-Octaprenyl3-methyl-6-methoxy- 1,4-benzoquinol <=> 2-Octaprenyl-3-methyl-5-hydroxy-6-methoxy-1,4-benzoquinol (rxn09040; gapfilling)
3 H2O + 2 ATP + NAD + 2-Octaprenyl3-methyl-6-methoxy- 1,4-benzoquinol <=> NADH + 2 ADP + 2 Phosphate + 3 H+ + 2-Octaprenyl-3-methyl-5-hydroxy-6-methoxy-1,4-benzoquinol (rxn09041; gapfilling)
0.5 O2 + 2-Octaprenyl-6-methoxyphenol <=> 2-Octaprenyl-6-methoxy-1,4-benzoquinol (rxn09042; gapfilling)
3 H2O + 2 ATP + NAD + 2-Octaprenyl-6-methoxyphenol <=> NADH + 2 ADP + 2 Phosphate + 3 H+ + 2-Octaprenyl-6-methoxy-1,4-benzoquinol (rxn09043; gapfilling)
3-phosphoadenylylsulfate + glutaredoxin (reduced) <=> Adenosine 3-5-bisphosphate + H+ + Sulfite + glutaredoxin (oxidized) (rxn09069; gapfilling)
NAD + Pyridoxine phosphate <=> NADH + Pyridoxal phosphate + H+ (rxn09071; gapfilling)
NAD + 4-(Phosphonooxy)-threonine + 1-deoxy-D-xylulose5-phosphate <=> 2 H2O + NADH + Phosphate + CO2 + H+ + Pyridoxine phosphate (rxn09072; gapfilling)
kdo2-lipid a + phosphatidylethanolamine dihexadec-9enoyl <=> 1,2-Diacyl-sn-glycerol dihexadec-9-enoyl + phosphoethanolamine KDO(2)-lipid (A) (rxn09082; gapfilling)
kdo2-lipid a + phosphatidylethanolamine dioctadec-11-enoyl <=> 1,2-Diacyl-sn-glycerol dioctadec-11-enoyl + phosphoethanolamine KDO(2)-lipid (A) (rxn09083; gapfilling)
Succinate + Propionyl-CoA <=> Succinyl-CoA + Propionate (rxn09174; gapfilling)
1.5 O2 + ProtoporphyrinogenIX <=> 3 H2O + Protoporphyrin (rxn09179; gapfilling)
2 O2 + Ubiquinol-8 <=> 2 H+ + 2 O2- + Ubiquinone-8 (rxn09219; gapfilling)
2 O2 + Menaquinol 8 <=> 2 H+ + 2 O2- + Menaquinone 8 (rxn09220; gapfilling)
ATP + Ribose 1-phosphate <=> ADP + H+ + Ribose 1,5-bisphosphate (rxn09221; gapfilling)
H2O + ribose-5-phosphate <=> Phosphate + D-Ribose (rxn09222; gapfilling)
3 H+ + dTDP-rhamnose + kdo-phospho-heptosyl-phospho-heptosyl-heptosyl-kdo2-lipidA <=> dTDP + inner core oligosaccharide lipid A (rxn09225; conditional)
ADP + glutaredoxin (reduced) <=> H2O + dADP + glutaredoxin (oxidized) (rxn09231; gapfilling)
GDP + glutaredoxin (reduced) <=> H2O + dGDP + glutaredoxin (oxidized) (rxn09232; gapfilling)
CDP + glutaredoxin (reduced) <=> H2O + dCDP + glutaredoxin (oxidized) (rxn09233; gapfilling)
UDP + glutaredoxin (reduced) <=> H2O + dUDP + glutaredoxin (oxidized) (rxn09234; gapfilling)
ATP + flavodoxin (reduced) <=> H2O + dATP + flavodoxin (oxidized) (rxn09235; gapfilling)
GTP + flavodoxin (reduced) <=> H2O + dGTP + flavodoxin (oxidized) (rxn09236; gapfilling)
CTP + flavodoxin (reduced) <=> H2O + dCTP + flavodoxin (oxidized) (rxn09237; gapfilling)
UTP + flavodoxin (reduced) <=> H2O + dUTP + flavodoxin (oxidized) (rxn09238; gapfilling)
ATP + L-Serine + 2 H+ <=> PPi + L-seryl-AMP (rxn09245; gapfilling)
Tetradecenoyl-CoA <=> H+ + (2E)-Tetradecenoyl-CoA (rxn09288; gapfilling)
H2O + UDP-galactose <=> 2 H+ + UMP + D-Galactose 1-phosphate (rxn09348; gapfilling)
NAD + UDPglucuronate <=> NADH + CO2 + UDP-4-keto-pyranose (rxn09351; gapfilling)
L-Glutamate + UDP-4-keto-pyranose <=> 2-Oxoglutarate + uridine 5''-diphospho- (rxn09354; gapfilling)
H2O + undecaprenyl phosphate-4-amino-4-formyl-L-arabinose <=> Formate + undecaprenyl phosphate-4-amino-4-deoxy-L-arabinose (rxn09363; gapfilling)
UDP-glucose + glycogen(n-1) <=> UDP + Glycogen (rxn09398; gapfilling)
Amylose <=> Glycogen (rxn09399; gapfilling)
Succinate + Ubiquinone-6 <=> Fumarate + Ubiquinol-6 (rxn09417; gapfilling)
6 NADPH + Acetyl-CoA + 8 H+ + 3 Malonyl-CoA <=> 2 H2O + 6 NADP + 4 CoA + 3 CO2 + octanoate (rxn09420; gapfilling)
6 NADPH + Acetyl-CoA + 9 H+ + 3 Malonyl-CoA <=> 3 H2O + 6 NADP + 3 CoA + 3 CO2 + Octanoyl-CoA (rxn09421; gapfilling)
6 NADPH + 6 H+ + 3 Malonyl-acyl-carrierprotein- + Acetyl-ACP <=> 3 H2O + 6 NADP + 3 CO2 + Octanoyl-ACP + 3 ACP (rxn09422; gapfilling)
2 NADPH + 3 H+ + Malonyl-CoA + tetracosanoate <=> H2O + 2 NADP + CoA + CO2 + hexacosanoate (rxn09423; gapfilling)
6 NADPH + 9 H+ + 3 Malonyl-CoA + ocdca <=> 3 H2O + 6 NADP + 3 CoA + 3 CO2 + tetracosanoate (rxn09424; gapfilling)
4 NADPH + 2 O2 + 4 H+ + Malonyl-acyl-carrierprotein- + Palmitoyl-ACP <=> 5 H2O + 4 NADP + CO2 + ACP + Octadecynoyl-ACP (rxn09425; gapfilling)
3 NADPH + O2 + 3 H+ + Malonyl-acyl-carrierprotein- + Palmitoyl-ACP <=> 3 H2O + 3 NADP + CO2 + ACP + Octadecenoyl-ACP (rxn09426; gapfilling)
2 NADPH + 3 H+ + Malonyl-CoA + Palmitoyl-CoA <=> H2O + 2 NADP + CoA + CO2 + strcoa (rxn09427; gapfilling)
2 NADPH + 2 H+ + Malonyl-acyl-carrierprotein- + Palmitoyl-ACP <=> H2O + 2 NADP + CO2 + ACP + Octadecanoyl-ACP (rxn09428; gapfilling)
2 NADPH + 3 H+ + Malonyl-CoA + Palmitate <=> H2O + 2 NADP + CoA + CO2 + ocdca (rxn09429; gapfilling)
3 NADPH + O2 + 2 H+ + Myristoyl-ACP + Malonyl-acyl-carrierprotein- <=> 3 H2O + 3 NADP + CO2 + ACP + Hexadecenoyl-ACP (rxn09430; gapfilling)
2 NADPH + 3 H+ + Malonyl-CoA + Myristoyl-CoA <=> H2O + 2 NADP + CoA + CO2 + Palmitoyl-CoA (rxn09431; gapfilling)
2 NADPH + H+ + Myristoyl-ACP + Malonyl-acyl-carrierprotein- <=> H2O + 2 NADP + CO2 + ACP + Palmitoyl-ACP (rxn09432; gapfilling)
2 NADPH + 3 H+ + Malonyl-CoA + Myristic acid <=> H2O + 2 NADP + CoA + CO2 + Palmitate (rxn09433; gapfilling)
3 NADPH + O2 + 2 H+ + Dodecanoyl-ACP + Malonyl-acyl-carrierprotein- <=> 3 H2O + 3 NADP + CO2 + ACP + Tetradecenoyl-ACP (rxn09434; gapfilling)
2 NADPH + 3 H+ + Malonyl-CoA + Lauroyl-CoA <=> H2O + 2 NADP + CoA + CO2 + Myristoyl-CoA (rxn09435; gapfilling)
2 NADPH + 2 H+ + Dodecanoyl-ACP + Malonyl-acyl-carrierprotein- <=> H2O + 2 NADP + CO2 + Myristoyl-ACP + ACP (rxn09436; gapfilling)
2 NADPH + 3 H+ + Malonyl-CoA + ddca <=> H2O + 2 NADP + CoA + CO2 + Myristic acid (rxn09437; gapfilling)
2 NADPH + 3 H+ + Malonyl-CoA + Decanoyl-CoA <=> H2O + 2 NADP + CoA + CO2 + Lauroyl-CoA (rxn09438; gapfilling)
2 NADPH + 2 H+ + Decanoyl-ACP + Malonyl-acyl-carrierprotein- <=> H2O + 2 NADP + CO2 + Dodecanoyl-ACP + ACP (rxn09439; gapfilling)
2 NADPH + 3 H+ + Malonyl-CoA + Decanoate <=> H2O + 2 NADP + CoA + CO2 + ddca (rxn09440; gapfilling)
2 NADPH + 3 H+ + Malonyl-CoA + Octanoyl-CoA <=> H2O + 2 NADP + CoA + CO2 + Decanoyl-CoA (rxn09441; gapfilling)
2 NADPH + 2 H+ + Octanoyl-ACP + Malonyl-acyl-carrierprotein- <=> H2O + 2 NADP + CO2 + Decanoyl-ACP + ACP (rxn09442; gapfilling)
2 NADPH + 3 H+ + Malonyl-CoA + octanoate <=> H2O + 2 NADP + CoA + CO2 + Decanoate (rxn09443; gapfilling)
ATP + CoA + octanoate <=> PPi + AMP + Octanoyl-CoA (rxn09444; gapfilling)
ATP + CoA + H+ + hexacosanoate <=> PPi + AMP + Hexacosanoyl-CoA (rxn09445; gapfilling)
ATP + CoA + tetracosanoate <=> PPi + AMP + Lignoceroyl-CoA (rxn09446; gapfilling)
ATP + CoA + H+ + octadecynoate <=> PPi + AMP + Octadecynoyl-CoA (rxn09447; gapfilling)
ATP + CoA + H+ + tetradecenoate <=> PPi + AMP + Tetradecenoyl-CoA (rxn09451; gapfilling)
ATP + CoA + ddca <=> PPi + AMP + Lauroyl-CoA (rxn09452; gapfilling)
ATP + CoA + Decanoate <=> PPi + AMP + Decanoyl-CoA (rxn09453; gapfilling)
H2O + Octadecynoyl-ACP <=> ACP + octadecynoate (rxn09454; gapfilling)
H2O + Octadecenoyl-ACP <=> ACP + octadecenoate (rxn09455; gapfilling)
NADPH + O2 + H+ + Octadecenoyl-CoA <=> 2 H2O + NADP + Octadecynoyl-CoA (rxn09457; gapfilling)
NADPH + O2 + 2 H+ + strcoa <=> 2 H2O + NADP + Octadecenoyl-CoA (rxn09458; gapfilling)
NADPH + O2 + 2 H+ + Palmitoyl-CoA <=> 2 H2O + NADP + Hexadecenoyl-CoA (rxn09459; gapfilling)
NADPH + O2 + 2 H+ + Myristoyl-CoA <=> 2 H2O + NADP + Tetradecenoyl-CoA (rxn09460; gapfilling)
NAD + (S)-3-Hydroxyhexacosyl-CoA <=> NADH + H+ + 3-Oxohexacosyl-CoA (rxn09461; gapfilling)
3 H2O + 3 NAD + 3 O2 + 3 CoA + Octanoyl-CoA <=> 3 NADH + 4 Acetyl-CoA + 3 H2O2 + 3 H+ (rxn09462; gapfilling)
3 H2O + 3 NAD + 3 O2 + 3 CoA + Lignoceroyl-CoA <=> 3 NADH + 3 Acetyl-CoA + 3 H2O2 + 3 H+ + strcoa (rxn09463; gapfilling)
8 H2O + 8 NAD + 6 O2 + 8 CoA + Octadecynoyl-CoA <=> 8 NADH + 9 Acetyl-CoA + 6 H2O2 + 9 H+ (rxn09464; gapfilling)
8 H2O + 8 NAD + NADPH + 7 O2 + 8 CoA + Octadecynoyl-CoA <=> 8 NADH + NADP + 9 Acetyl-CoA + 7 H2O2 + 8 H+ (rxn09465; gapfilling)
8 H2O + 8 NAD + 2 NADPH + 8 O2 + 8 CoA + Octadecynoyl-CoA <=> 8 NADH + 2 NADP + 9 Acetyl-CoA + 8 H2O2 + 7 H+ (rxn09466; gapfilling)
8 H2O + 8 NAD + 7 O2 + 8 CoA + Octadecenoyl-CoA <=> 8 NADH + 9 Acetyl-CoA + 7 H2O2 + 9 H+ (rxn09467; gapfilling)
8 H2O + 8 NAD + NADPH + 8 O2 + 8 CoA + Octadecenoyl-CoA <=> 8 NADH + NADP + 9 Acetyl-CoA + 8 H2O2 + 8 H+ (rxn09468; gapfilling)
7 H2O + 7 NAD + 6 O2 + 7 CoA + Hexadecenoyl-CoA <=> 7 NADH + 8 Acetyl-CoA + 6 H2O2 + 8 H+ (rxn09469; gapfilling)
7 H2O + 7 NAD + NADPH + 7 O2 + 7 CoA + Hexadecenoyl-CoA <=> 7 NADH + NADP + 8 Acetyl-CoA + 7 H2O2 + 7 H+ (rxn09470; gapfilling)
6 H2O + 6 NAD + 5 O2 + 6 CoA + Tetradecenoyl-CoA <=> 6 NADH + 7 Acetyl-CoA + 5 H2O2 + 7 H+ (rxn09471; gapfilling)
6 H2O + 6 NAD + NADPH + 6 O2 + 6 CoA + Tetradecenoyl-CoA <=> 6 NADH + NADP + 7 Acetyl-CoA + 6 H2O2 + 6 H+ (rxn09472; gapfilling)
H2O + trans-Hexacos-2-enoyl-CoA <=> (S)-3-Hydroxyhexacosyl-CoA (rxn09473; gapfilling)
O2 + Hexacosanoyl-CoA <=> H2O2 + trans-Hexacos-2-enoyl-CoA (rxn09474; gapfilling)
O2 + strcoa <=> H2O2 + (2E)-Octadecenoyl-CoA (rxn09475; gapfilling)
O2 + Palmitoyl-CoA <=> H2O2 + (2E)-Hexadecenoyl-CoA (rxn09476; gapfilling)
O2 + Myristoyl-CoA <=> H2O2 + (2E)-Tetradecenoyl-CoA (rxn09477; gapfilling)
O2 + Lauroyl-CoA <=> H2O2 + (2E)-Dodecenoyl-CoA (rxn09478; gapfilling)
O2 + Decanoyl-CoA <=> H2O2 + (2E)-Decenoyl-CoA (rxn09479; gapfilling)
CoA + 3-Oxohexacosyl-CoA <=> Acetyl-CoA + H+ + Lignoceroyl-CoA (rxn09480; gapfilling)
UTP + H+ + N-Acetyl-D-glucosamine1-phosphate <=> PPi + UDP-N-acetyl-D-galactosamine (rxn09486; gapfilling)
H2O + NADP + L-Glutamate5-semialdehyde <=> NADPH + L-Glutamate + 2 H+ (rxn09487; gapfilling)
Tetrahydrofolate + S-aminomethyldihydrolipoamide <=> NH3 + 5-10-Methylenetetrahydrofolate + Dihydrolipoamide (rxn09498; gapfilling)
Glycine + H+ + Lipoamide <=> CO2 + S-aminomethyldihydrolipoamide (rxn09499; gapfilling)
ATP + D-Glucose <=> ADP + H+ + beta-D-Glucose 6-phosphate (rxn09502; gapfilling)
GDP-mannose + alpha-D-mannosyl-beta-D-mannosyl-diacylchitobiosyldiphosphodolichol <=> GDP + H+ + (alpha-D-mannosyl)2-beta-D-mannosyl-diacetylchitobiosyldiphosphodolichol (rxn09506; gapfilling)
GDP-mannose + Man-beta1->4GlcNAc-beta1->4GlcNAc-PP-Dol <=> GDP + alpha-D-mannosyl-beta-D-mannosyl-diacylchitobiosyldiphosphodolichol (rxn09507; gapfilling)
GDP-mannose + (alpha-D-mannosyl)3-beta-D-mannosyl-diacetylchitodiphosphodolichol <=> GDP + (alpha-D-Mannosyl)4-beta-D-mannosyl-diacetylchitobiosyldiphosphodolichol (rxn09508; gapfilling)
GDP-mannose + (alpha-D-mannosyl)2-beta-D-mannosyl-diacetylchitobiosyldiphosphodolichol <=> GDP + H+ + (alpha-D-mannosyl)3-beta-D-mannosyl-diacetylchitodiphosphodolichol (rxn09509; gapfilling)
H2O + dGTP <=> Phosphate + H+ + dGDP (rxn09516; gapfilling)
H2O + dGDP <=> Phosphate + H+ + dGMP (rxn09517; gapfilling)
L-Alanine + GSH <=> Cys-Gly + 5-L-Glutamyl-L-alanine (rxn09521; gapfilling)
FADH2 + Ubiquinone-6 <=> FAD + Ubiquinol-6 (rxn09522; gapfilling)
NADH + H+ + Ubiquinone-6 <=> NAD + Ubiquinol-6 (rxn09523; gapfilling)
H2O + 3',5'-Cyclic CMP <=> CMP + H+ (rxn09559; gapfilling)
GDP + GTP + H+ <=> Phosphate + GppppG (rxn09564; gapfilling)
ADP + GTP + H+ <=> Phosphate + P1-(5'-adenosyl),P4-(5'-guanosyl) tetraphosphate (rxn09565; gapfilling)
NAD + GSH + Formaldehyde <=> NADH + H+ + S-Formylglutathione (rxn09567; gapfilling)
0.5 O2 + 2-Octaprenylphenol (5 repeating units) <=> 2-Octaprenyl-6-hydroxyphenol (5 repeating units) (rxn09568; gapfilling)
0.5 O2 + 2-Octaprenyl-6-methoxyphenol (5 repeating units) <=> 2-Octaprenyl-6-methoxy-1,4-benzoquinol (5 repeating units) (rxn09570; gapfilling)
0.5 O2 + 2-Octaprenyl3-methyl-6-methoxy-1,4-benzoquinol (5 repeating units) <=> 2-Octaprenyl-3-methyl-5-hydroxy-6-methoxy-1,4-benzoquinol (5 repeating units) (rxn09571; gapfilling)
S-Adenosyl-L-methionine + 2-Octaprenyl-6-methoxy-1,4-benzoquinol (5 repeating units) <=> S-Adenosyl-homocysteine + H+ + 2-Octaprenyl3-methyl-6-methoxy-1,4-benzoquinol (5 repeating units) (rxn09572; gapfilling)
S-Adenosyl-L-methionine + 2-Octaprenyl-6-hydroxyphenol (5 repeating units) <=> S-Adenosyl-homocysteine + H+ + 2-Octaprenyl-6-methoxyphenol (5 repeating units) (rxn09573; gapfilling)
S-Adenosyl-L-methionine + 2-Octaprenyl-3-methyl-5-hydroxy-6-methoxy-1,4-benzoquinol (5 repeating units) <=> S-Adenosyl-homocysteine + H+ + Ubiquinol-6 (rxn09575; gapfilling)
ATP + Phytosphingosine <=> ADP + Phytosphingosine 1-phosphate (rxn09578; gapfilling)
H2O + Phytosphingosine 1-phosphate <=> Phosphate + H+ + Phytosphingosine (rxn09579; gapfilling)
Phytosphingosine 1-phosphate <=> H+ + Phosphoethanolamine + 2-Hydroxy-hexadecanal (rxn09581; gapfilling)
NADPH + O2 + H+ + Ceramide-2 Phytosphingosine:n-C26:0) <=> H2O + NADP + Ceramide-3 Phytosphingosine:n-C26:0OH) (rxn09600; gapfilling)
NADPH + O2 + H+ + Ceramide-2 Phytosphingosine:n-C24:0) <=> H2O + NADP + Ceramide-3 Phytosphingosine:n-C24:0OH) (rxn09601; gapfilling)
Phytosphingosine + Hexacosanoyl-CoA <=> CoA + 2 H+ + Ceramide-2 Phytosphingosine:n-C26:0) (rxn09602; gapfilling)
Phytosphingosine + Lignoceroyl-CoA <=> CoA + H+ + Ceramide-2 Phytosphingosine:n-C24:0) (rxn09603; gapfilling)
NADPH + O2 + H+ + Ceramide-1 Sphinganine:n-C26:0) <=> H2O + NADP + Ceramide-2' Sphinganine:n-C26:0OH) (rxn09604; gapfilling)
NADPH + O2 + H+ + Ceramide-1 Sphinganine:n-C24:0) <=> H2O + NADP + Ceramide-2' Sphinganine:n-C24:0OH) (rxn09605; gapfilling)
Sphinganine + Hexacosanoyl-CoA <=> CoA + 2 H+ + Ceramide-1 Sphinganine:n-C26:0) (rxn09606; gapfilling)
Sphinganine + Lignoceroyl-CoA <=> CoA + H+ + Ceramide-1 Sphinganine:n-C24:0) (rxn09607; gapfilling)
NADPH + O2 + H+ + Ceramide-1 Sphinganine:n-C26:0) <=> H2O + NADP + Ceramide-2 Phytosphingosine:n-C26:0) (rxn09608; gapfilling)
NADPH + O2 + H+ + Ceramide-1 Sphinganine:n-C24:0) <=> H2O + NADP + Ceramide-2 Phytosphingosine:n-C24:0) (rxn09609; gapfilling)
UTP + Mevalonic acid <=> UDP + H+ + 5-phosphomevalonate (rxn09614; gapfilling)
GTP + Mevalonic acid <=> GDP + H+ + 5-phosphomevalonate (rxn09615; gapfilling)
CTP + Mevalonic acid <=> H+ + CDP + 5-phosphomevalonate (rxn09616; gapfilling)
O2 + S-Adenosyl-L-methionine + Zymosterol <=> 2 H2O + S-Adenosyl-homocysteine + H+ + 5,7,22,24(28)-Ergostatetraenol (rxn09619; gapfilling)
3 NADPH + 3 O2 + 2 H+ + 4,4-dimethylzymosterol <=> 4 H2O + 3 NADP + intermediate-methylzymosterol-I (rxn09622; gapfilling)
NADPH + H+ + zymosterol intermediate 2 <=> NADP + Zymosterol (rxn09623; gapfilling)
NAD + intermediate-methylzymosterol-I <=> NADH + CO2 + intermediate-methylzymosterol-II (rxn09626; gapfilling)
NADPH + H+ + 4,4-dimethylcholesta-8,14,24-trienol <=> NADP + 4,4-dimethylzymosterol (rxn09629; gapfilling)
2 H2O + TPP <=> 2 Phosphate + 2 H+ + Thiamin (rxn09632; gapfilling)
ATP + NADH + H+ + L-2-Aminoadipate <=> NAD + PPi + AMP + Allysine (rxn09637; gapfilling)
ATP + NADPH + H+ + L-2-Aminoadipate <=> NADP + PPi + AMP + Allysine (rxn09638; gapfilling)
H2O + O2 + N1-Acetylspermidine <=> H2O2 + 3-Aminopropanal + N-Acetylputrescine (rxn09878; gapfilling)
Acetyl-CoA + Spermine <=> CoA + H+ + N1-Acetylspermine (rxn09880; gapfilling)
H2O + NADP + Indoleacetaldehyde <=> NADPH + 2 H+ + Indoleacetate (rxn09882; gapfilling)
O-Acetyl-L-serine + Selenide <=> Acetate + H+ + L-Selenocysteine (rxn09886; gapfilling)
S-Adenosyl-L-methionine + Cytosine <=> S-Adenosyl-homocysteine + H+ + 5-Methylcytosine (rxn09888; gapfilling)
2,3-Dihydroxy-3-methylvalerate <=> H2O + (R)-2-Oxo-3-methylpentanoate (rxn09889; gapfilling)
H2O + NAD + L-Isoleucine <=> NADH + NH3 + H+ + (R)-2-Oxo-3-methylpentanoate (rxn09896; gapfilling)
ATP + 2 L-Threonine <=> ADP + Phosphate + H+ + Thr-Thr (rxn09898; gapfilling)
ATP + L-Alanine + L-Valine <=> ADP + Phosphate + H+ + Ala-Val (rxn09899; gapfilling)
ATP + L-Serine + L-Valine <=> ADP + Phosphate + H+ + Ser-Val (rxn09900; gapfilling)
ATP + Glycine + L-Leucine <=> ADP + Phosphate + H+ + Gly-Leu (rxn09901; gapfilling)
ATP + L-Serine + L-Leucine <=> ADP + Phosphate + H+ + Ser-Leu (rxn09902; gapfilling)
ATP + L-Alanine + L-Leucine <=> ADP + Phosphate + H+ + Ala-Leu (rxn09903; gapfilling)
ATP + L-Leucine + L-Threonine <=> ADP + Phosphate + H+ + Thr-Leu (rxn09904; gapfilling)
ATP + L-Alanine + L-Isoleucine <=> ADP + Phosphate + H+ + Ala-Ile (rxn09905; gapfilling)
ATP + L-Serine + L-Isoleucine <=> ADP + Phosphate + H+ + Ser-Ile (rxn09906; gapfilling)
ATP + Glycine + L-Methionine <=> ADP + Phosphate + H+ + Gly-Met (rxn09907; gapfilling)
ATP + Glycine + L-Alanine <=> ADP + Phosphate + H+ + L-alanylglycine (rxn09908; gapfilling)
ATP + L-Alanine + L-Methionine <=> ADP + Phosphate + H+ + Ala-Met (rxn09909; gapfilling)
ATP + L-Serine + L-Methionine <=> ADP + Phosphate + H+ + Ser-Met (rxn09910; gapfilling)
ATP + L-Methionine + L-Threonine <=> ADP + Phosphate + H+ + Thr-Met (rxn09911; gapfilling)
ATP + 2 L-Methionine <=> ADP + Phosphate + H+ + Met-Met (rxn09912; gapfilling)
ATP + Glycine + L-Phenylalanine <=> ADP + Phosphate + H+ + Gly-Phe (rxn09913; gapfilling)
ATP + L-Alanine + L-Phenylalanine <=> ADP + Phosphate + H+ + Ala-Phe (rxn09914; gapfilling)
ATP + L-Serine + L-Phenylalanine <=> ADP + Phosphate + H+ + Ser-Phe (rxn09915; gapfilling)
ATP + L-Phenylalanine + L-Threonine <=> ADP + Phosphate + H+ + Thr-Phe (rxn09916; gapfilling)
ATP + L-Methionine + L-Phenylalanine <=> ADP + Phosphate + H+ + Met-Phe (rxn09917; gapfilling)
ATP + Glycine + L-Tyrosine <=> ADP + Phosphate + H+ + Gly-Tyr (rxn09918; gapfilling)
ATP + Glycine + L-Serine <=> ADP + Phosphate + H+ + L-Serylglycine (rxn09919; gapfilling)
ATP + L-Alanine + L-Tyrosine <=> ADP + Phosphate + H+ + Ala-Tyr (rxn09920; gapfilling)
ATP + L-Serine + L-Tyrosine <=> ADP + Phosphate + H+ + Ser-Tyr (rxn09921; gapfilling)
ATP + L-Methionine + L-Tyrosine <=> ADP + Phosphate + H+ + Met-Tyr (rxn09922; gapfilling)
ATP + L-Alanine + L-Tryptophan <=> ADP + Phosphate + H+ + Ala-Trp (rxn09923; gapfilling)
ATP + L-Serine + L-Tryptophan <=> ADP + Phosphate + H+ + Ser-Trp (rxn09924; gapfilling)
ATP + Glycine + L-Glutamine <=> ADP + Phosphate + H+ + Gly-Gln (rxn09925; gapfilling)
ATP + L-Alanine + L-Glutamine <=> ADP + Phosphate + H+ + Ala-Gln (rxn09926; gapfilling)
ATP + L-Glutamine + L-Serine <=> ADP + Phosphate + H+ + Ser-Gln (rxn09927; gapfilling)
ATP + L-Glutamine + L-Threonine <=> ADP + Phosphate + H+ + Thr-Gln (rxn09928; gapfilling)
ATP + L-Alanine + L-Asparagine <=> ADP + Phosphate + H+ + Ala-Asn (rxn09929; gapfilling)
ATP + Glycine + L-Threonine <=> ADP + Phosphate + H+ + Thr-Gly (rxn09930; gapfilling)
ATP + L-Alanine + L-Histidine <=> ADP + Phosphate + Ala-His (rxn09931; gapfilling)
ATP + L-Serine + L-Histidine <=> ADP + Phosphate + H+ + Ser-His (rxn09932; gapfilling)
ATP + L-Methionine + L-Histidine <=> ADP + Phosphate + H+ + Met-His (rxn09933; gapfilling)
ATP + L-Alanine + L-Serine <=> ADP + Phosphate + H+ + Ser-Ala (rxn09935; gapfilling)
ATP + L-Alanine + L-Serine <=> ADP + Phosphate + H+ + Ala-Ser (rxn09936; gapfilling)
ATP + 2 L-Serine <=> ADP + Phosphate + H+ + Ser-Ser (rxn09937; gapfilling)
ATP + Glycine + L-Cysteine <=> ADP + Phosphate + H+ + Gly-Cys (rxn09938; gapfilling)
trdrd + L-methionine R-oxide <=> H2O + L-Methionine + trdox (rxn09940; gapfilling)
H2O2 + L-Methionine <=> H2O + L-methionine R-oxide (rxn09941; gapfilling)
H2O2 + L-Methionine <=> H2O + L-Methionine S-oxide (rxn09942; gapfilling)
MTTL + O-Succinyl-L-homoserine <=> Succinate + L-Methionine + H+ (rxn09948; gapfilling)
2 Acetyl-CoA + Spermine <=> 2 CoA + 2 H+ + N1,N12-Diacetylspermine (rxn09949; gapfilling)
L-Aspartate + 4-methylthio 2-oxobutyrate <=> Oxaloacetate + L-Methionine (rxn09950; gapfilling)
Starch <=> Dextrin (rxn09952; gapfilling)
H2O + NAD + Decanal <=> NADH + 2 H+ + Decanoate (rxn09956; gapfilling)
H2O + NAD + Dodecanal <=> NADH + 2 H+ + ddca (rxn09958; gapfilling)
H2O + NAD + tetradecanal <=> NADH + 2 H+ + Myristic acid (rxn09960; gapfilling)
H2O + NAD + Pentadecanal <=> NADH + 2 H+ + pentadecanoate (C15:0) (rxn09961; gapfilling)
H2O + NAD + Propanal <=> NADH + 2 H+ + Propionate (rxn09967; gapfilling)
H2O + NAD + pentanal <=> NADH + 2 H+ + Valerate (rxn09972; gapfilling)
H2O + NAD + hexanal <=> NADH + 2 H+ + Hexanoate (rxn09973; gapfilling)
H2O + NAD + Heptanal <=> NADH + 2 H+ + HPA (rxn09974; gapfilling)
Heme + 2 L-Cysteine <=> C15817 (rxn10001; gapfilling)
3 O2 + Heme <=> 2 H+ + Heme D (rxn10002; gapfilling)
CTP + L-Cysteine + 4-phosphopantothenate <=> Phosphate + H+ + CDP + (R)-4'-Phosphopantothenoyl-L-cysteine (rxn10003; gapfilling)
Fe+2 + Sirochlorin <=> 3 H+ + Siroheme (rxn10007; gapfilling)
ATP + CoA + Fatty acid (Iso-C16:1) <=> PPi + AMP + Iso-C16:1 CoA (rxn10019; gapfilling)
ATP + CoA + Fatty acid (Anteiso-C17:1) <=> PPi + AMP + Anteiso-C17:1 CoA (rxn10020; gapfilling)
ATP + CoA + Fatty acid (Iso-C17:1) <=> PPi + AMP + Iso-C17:1 CoA (rxn10021; gapfilling)
11 NADPH + 16 H+ + 6 Malonyl-CoA + 2-Methylbutyryl-CoA <=> 5 H2O + 11 NADP + 7 CoA + 6 CO2 + Fatty acid (Anteiso-C17:1) (rxn10026; gapfilling)
15 NADPH + Acetyl-CoA + 22 H+ + 8 Malonyl-CoA <=> 7 H2O + 15 NADP + 9 CoA + 8 CO2 + octadecenoate (rxn10030; gapfilling)
11 NADPH + 16 H+ + 6 Malonyl-CoA + Isobutyryl-CoA <=> 5 H2O + 11 NADP + 7 CoA + 6 CO2 + Fatty acid (Iso-C16:1) (rxn10034; gapfilling)
13 NADPH + Acetyl-CoA + 19 H+ + 7 Malonyl-CoA <=> 6 H2O + 13 NADP + 8 CoA + 7 CO2 + hexadecenoate (rxn10036; gapfilling)
11 NADPH + 16 H+ + 6 Malonyl-CoA + Isovaleryl-CoA <=> 5 H2O + 11 NADP + 7 CoA + 6 CO2 + Fatty acid (Iso-C17:1) (rxn10038; gapfilling)
O2 + hemeO <=> H2O + hemeA (rxn10048; gapfilling)
ATP + Deoxyinosine <=> ADP + H+ + dIMP (rxn10055; gapfilling)
NAD + GTP <=> NADP + GDP + H+ (rxn10056; gapfilling)
NAD + dATP <=> NADP + H+ + dADP (rxn10057; gapfilling)
NAD + dGTP <=> NADP + H+ + dGDP (rxn10058; gapfilling)
NAD + dCTP <=> NADP + H+ + dCDP (rxn10059; gapfilling)
FAD + Choline <=> Betaine aldehyde + FADH2 (rxn10062; gapfilling)
H2O + NAD + FAD + Butyryl-CoA <=> NADH + H+ + Acetoacetyl-CoA + FADH2 (rxn10074; gapfilling)
S-Adenosyl-L-methionine + 2-Demethylmenaquinone 8 => S-Adenosyl-homocysteine + H+ + Menaquinone 8 (rxn10094; conditional)
  requires: Ubiquinone/menaquinone biosynthesis methyltransferase UbiE (EC 2.1.1.-)
NADPH + Dodecanoyl-ACP + Malonyl-acyl-carrierprotein- <=> NADP + CO2 + HMA + ACP (rxn10100; gapfilling)
2 NADH + Acetyl-CoA + 2 H+ <=> 2 NAD + CoA + Ethanol (rxn10139; gapfilling)
ATP + L-Lysine + Phosphatidylglycerol dihexadecanoyl <=> PPi + AMP + Palmitoyllysylphophatidylglycerol (rxn10325; gapfilling)
ATP + L-Lysine + Phosphatidylglycerol ditetradecanoyl <=> PPi + AMP + Myristoyllysylphophatidylglycerol (rxn10326; gapfilling)
ATP + L-Lysine + Phosphatidylglycerol dioctadecanoyl <=> PPi + AMP + Stearoyllysylphophatidylglycerol (rxn10327; gapfilling)
ATP + L-Lysine + Diisoheptadecanoylphosphatidylglycerol <=> PPi + AMP + Isoheptadecanoyllysylphophatidylglycerol (rxn10328; gapfilling)
ATP + L-Lysine + Dianteisoheptadecanoylphosphatidylglycerol <=> PPi + AMP + Anteisoheptadecanoyllysylphophatidylglycerol (rxn10329; gapfilling)
ATP + L-Lysine + Diisotetradecanoylphosphatidylglycerol <=> PPi + AMP + Isotetradecanoyllysylphophatidylglycerol (rxn10330; gapfilling)
ATP + L-Lysine + Diisopentadecanoylphosphatidylglycerol <=> PPi + AMP + Isopentadecanoyllysylphophatidylglycerol (rxn10331; gapfilling)
ATP + L-Lysine + Dianteisopentadecanoylphosphatidylglycerol <=> PPi + AMP + Anteisopentadecanoyllysylphophatidylglycerol (rxn10332; gapfilling)
ATP + L-Lysine + Diisohexadecanoylphosphatidylglycerol <=> PPi + AMP + Isohexadecanoyllysylphophatidylglycerol (rxn10333; gapfilling)
Amylose <=> Maltopentaose (rxn10348; gapfilling)
Phosphate + branching glycogen <=> Glucose-1-phosphate + glycogen(n-1)branch (rxn10363; gapfilling)
10-Formyltetrahydrofolate + uridine 5''-diphospho- <=> Tetrahydrofolate + uridine 5''-diphospho-one (rxn10381; gapfilling)
Undecaprenylphosphate + uridine 5''-diphospho-one <=> UDP + H+ + undecaprenyl phosphate-4-amino-4-formyl-L-arabinose (rxn10382; gapfilling)
GTP + L-Lactate <=> GDP + H+ + 2-phospho-L-lactate (rxn10420; gapfilling)
NADH + H+ + L-Cysteine + 7-oxoheptanoic acid <=> NAD + L-Serine + 7-mercaptoheptanoic acid (rxn10424; gapfilling)
dATP + dAMP <=> 2 dADP (rxn10427; gapfilling)
Adenosylcobinamide-GDP + N1-(alpha-D-ribosyl)-5-hydroxybenzimidazole <=> H+ + GMP + Adenosylcobalamin-HBI (rxn10429; gapfilling)
H2O + Acetyl-CoA + 2-oxohexanedioic acid <=> CoA + H+ + (R)-(homo)2citrate (rxn10433; gapfilling)
Acetyl-CoA + 2-Oxoglutarate <=> CoA + H+ + trans-homoaconitate (rxn10434; gapfilling)
H2O + Acetyl-CoA + 2-oxoheptanedioic acid <=> CoA + H+ + (R)-(homo)3citrate (rxn10435; gapfilling)
H2O + Acetyl-CoA + 2-oxooctanedioic acid <=> Glycerate + Pimeloyl-CoA (rxn10436; gapfilling)
H+ + 2-oxooctanedioic acid <=> CO2 + 7-oxoheptanoic acid (rxn10437; gapfilling)
H+ + 2,3-O-phytanyl-sn-glycero-1-phosphoserine <=> CO2 + 2,3-O-phytanyl-sn-glycero-1-phosphoethanolamine (rxn10440; gapfilling)
8 NADPH + 8 H+ + 2,3-di-O-geranyl-sn-glycerol-1-phospho-3'-sn-glycerol <=> 8 NADP + 2,3-di-O-phytanyl-sn-glycerol-1-phospho-3'-sn-glycerol (rxn10441; gapfilling)
Acetyl-CoA + L-beta-Lysine <=> CoA + H+ + N-epsilon-acetyl-beta-lysine (rxn10445; gapfilling)
Glycerol-3-phosphate + CDP-2,3-digeranylgeranyl-sn-glycerol <=> CMP + H+ + 2,3-di-O-geranyl-sn-glycerol-1-phospho-3'-sn-glycerol phosphate (rxn10454; gapfilling)
Glycerol-3-phosphate + CDP-2-O-(3'-hydroxy)geranyl-3-O-geranyl-sn-glycerol <=> CMP + H+ + 2-O-(3'-hydroxy)geranyl-3-O-geranyl-sn-glycerol-1-phospho-3'-sn-glycerol phosphate (rxn10455; gapfilling)
CTP + H+ + digeranylgeranylglyceryl phosphate <=> PPi + CDP-2,3-digeranylgeranyl-sn-glycerol (rxn10456; gapfilling)
CTP + H+ + 2-O-(3'-hydroxy)geranyl-3-O-geranyl-sn-glycerol <=> PPi + CDP-2-O-(3'-hydroxy)geranyl-3-O-geranyl-sn-glycerol (rxn10457; gapfilling)
ATP + coenzyme ferredoxin 420-2 (oxidized) <=> PPi + coenzyme F390 (adenosine) (rxn10466; gapfilling)
GTP + coenzyme ferredoxin 420-2 (oxidized) <=> PPi + coenzyme F390 (guanosine) (rxn10467; gapfilling)
H2O + cis-Homoaconitate <=> threo-isohomocitrate (rxn10472; gapfilling)
H2O + Acetyl-CoA + 2 ferredoxin (oxidized) 2[4Fe-4S] + tetrahydrosarcinapterin <=> CoA + CO2 + 2 H+ + 2 ferredoxin (reduced) 2[4Fe-4S] + N5-methyl-tetrahydrosarcinapterin (rxn10478; gapfilling)
H2O + sulfoethylcysteine <=> NH3 + Pyruvate + CoM (rxn10479; gapfilling)
NADH + 2 Cob(II)yrinate diamide <=> NAD + 2 Cob(I)yrinate diamide (rxn10482; gapfilling)
H2O + 2 ATP + 2 L-Glutamine + Cobyrinate <=> 2 ADP + PPi + 2 L-Glutamate + H+ + Cob(II)yrinate diamide (rxn10483; gapfilling)
Geranylgeranyl diphosphate + (S)-3-O-geranylgeranylglyceryl phosphate <=> PPi + digeranylgeranylglyceryl phosphate (rxn10485; gapfilling)
H2O + 2,3-di-O-geranyl-sn-glycerol-1-phospho-3'-sn-glycerol phosphate <=> Phosphate + 2,3-di-O-geranyl-sn-glycerol-1-phospho-3'-sn-glycerol (rxn10487; gapfilling)
H2O + 2-O-(3'-hydroxy)geranyl-3-O-geranyl-sn-glycerol-1-phospho-3'-sn-glycerol phosphate <=> Phosphate + 2-O-(3'-hydroxy)geranyl-3-O-geranyl-sn-glycerol-1-phospho-3'-sn-glycerol (rxn10488; gapfilling)
S-Dihydroorotate + coenzyme ferredoxin 420-2 (oxidized) <=> Orotate + coenzyme ferredoxin 420-2 (reduced) (rxn10489; gapfilling)
2-Amino-4-hydroxy-6-hydroxymethyl-7-8-dihydropteridinediphosphate + 4-(B-D-ribofuranosyl)aminobenzene 5'-phosphate <=> PPi + 7,8-dihydropterin-6-ylmethyl-4-(B-D-ribofuranosyl) aminobenzene 5'-phosphate (rxn10491; gapfilling)
3,7-dideoxy-D-threo-hepto-2,6-diulosonate <=> 5-Dehydroquinate (rxn10492; gapfilling)
NADH + H+ + 6-deoxy-5-ketofructose 1-phosphate <=> NAD + 6-deoxy-5-ketomannitol 1-phosphate (rxn10493; gapfilling)
NADH + H+ + 4,5-diketo-6-deoxyfructose 1-phosphate <=> NAD + 6-deoxy-5-ketofructose 1-phosphate (rxn10494; gapfilling)
(CH3)2NH + CoM <=> Methyl CoM + monomethylamine (rxn10496; gapfilling)
Isopentenyldiphosphate + methyl-3-hydroxyl diphosphate <=> PPi + 3-hydroxy-geranyl diphsophate (rxn10498; gapfilling)
H2O + 2 NADP + p-hydroxyphenylpyruvate + 4--1-D-Ribitylamino-5-aminouracil <=> 2 NADPH + NH3 + 2 H+ + Oxalate + 7,8-didemethyl-8-hydroxy-5-deazariboflavin (rxn10499; gapfilling)
NADH + H+ + coenzyme F430 precursor 2 <=> NAD + coenzyme f430 precursor 3 (rxn10510; gapfilling)
coenzyme f430 precursor 3 <=> 15,17-seco-F430-17-acid (rxn10511; gapfilling)
O2 + 2 coenzyme ferredoxin 420-2 (reduced) <=> 2 H2O + 2 coenzyme ferredoxin 420-2 (oxidized) (rxn10514; gapfilling)
coenzyme ferredoxin 420-2 (reduced) + methenyl-tetrahydrosarcinapterin <=> H+ + coenzyme ferredoxin 420-2 (oxidized) + N5,N10-methylene-5,6,7,8-tetrahydromethanopterin (rxn10515; gapfilling)
coenzyme ferredoxin 420-2 (reduced) + N5,N10-methylene-5,6,7,8-tetrahydromethanopterin <=> coenzyme ferredoxin 420-2 (oxidized) + N5-methyl-tetrahydrosarcinapterin (rxn10516; gapfilling)
NADPH + H+ + coenzyme ferredoxin 420-2 (oxidized) <=> NADP + coenzyme ferredoxin 420-2 (reduced) (rxn10518; gapfilling)
H2 + coenzyme ferredoxin 420-2 (oxidized) <=> coenzyme ferredoxin 420-2 (reduced) (rxn10519; gapfilling)
CO2 + H+ + 2 ferredoxin (reduced) 2[4Fe-4S] + methanofuran b <=> H2O + 2 ferredoxin (oxidized) 2[4Fe-4S] + formylmethanofuran b (rxn10521; gapfilling)
H+ + formylmethanofuran b + tetrahydrosarcinapterin <=> formyltetrahydrosarcinapterin + methanofuran b (rxn10522; gapfilling)
Isopentenyldiphosphate + 3-hydroxy-farnesyl diphosphate <=> PPi + 3-hydroxy-geranylgeranyl diphosphate (rxn10523; gapfilling)
D-glucose-6-phosphate + coenzyme ferredoxin 420-2 (oxidized) <=> 6-phospho-D-glucono-1-5-lactone + coenzyme ferredoxin 420-2 (reduced) (rxn10524; gapfilling)
L-Glutamate + GTP + coenzyme ferredoxin 420-0 <=> Phosphate + GDP + H+ + coenzyme ferredoxin 420-1 (rxn10525; gapfilling)
L-Glutamate + GTP + coenzyme ferredoxin 420-1 <=> Phosphate + GDP + H+ + coenzyme ferredoxin 420-2 (oxidized) (rxn10526; gapfilling)
L-Glutamate + GTP + coenzyme ferredoxin 420-2 (oxidized) <=> Phosphate + GDP + H+ + coenzyme ferredoxin 420-3 (rxn10527; gapfilling)
L-Glutamate + GTP + coenzyme ferredoxin 420-3 <=> Phosphate + GDP + H+ + coenzyme ferredoxin 420-4 (rxn10528; gapfilling)
L-Glutamate + GTP + coenzyme ferredoxin 420-4 <=> Phosphate + GDP + H+ + coenzyme ferredoxin 420-5 (rxn10529; gapfilling)
L-Glutamate + GTP + coenzyme ferredoxin 420-5 <=> Phosphate + GDP + H+ + coenzyme ferredoxin 420-6 (rxn10530; gapfilling)
L-Glutamate + GTP + coenzyme ferredoxin 420-6 <=> Phosphate + GDP + H+ + coenzyme ferredoxin 420-7 (rxn10531; gapfilling)